ITPKB: innate immunity interactions
Curated in InnateDB. Organism: Homo sapiens.

ITPKB interacts with ELAVL1 (physical association; ITPKB rna). anti bait coimmunoprecipitation, epithelial cell, cervical cancer cell line, PMID 19322201